Curated chemical-gene interactions, Comparative Toxicogenomics Database
Organism: Mus musculus

Interactions in context:
- [Caffeine co-treated with the compound co-treated with aegeline co-treated with higenamine co-treated with Yohimbine co-treated with Hydrolyzable Tannins] results in increased expression of ABCB4 mRNA (PMID 28843594)
- [Caffeine co-treated with the compound co-treated with aegeline co-treated with higenamine co-treated with Yohimbine co-treated with Hydrolyzable Tannins] results in increased expression of ABCC2 mRNA (PMID 28843594)
- [Caffeine co-treated with the compound co-treated with aegeline co-treated with higenamine co-treated with Yohimbine co-treated with Hydrolyzable Tannins] results in increased expression of ABCC3 mRNA (PMID 28843594)
- [Caffeine co-treated with the compound co-treated with aegeline co-treated with higenamine co-treated with Yohimbine co-treated with Hydrolyzable Tannins] results in increased expression of ALDOA mRNA (PMID 28843594)
- [Caffeine co-treated with the compound co-treated with aegeline co-treated with higenamine co-treated with Yohimbine co-treated with Hydrolyzable Tannins] results in increased expression of AVPR1A mRNA (PMID 28843594)
- [Caffeine co-treated with the compound co-treated with aegeline co-treated with higenamine co-treated with Yohimbine co-treated with Hydrolyzable Tannins] results in decreased expression of BHMT mRNA (PMID 28843594)
- [Caffeine co-treated with the compound co-treated with aegeline co-treated with higenamine co-treated with Yohimbine co-treated with Hydrolyzable Tannins] results in increased expression of CCNG1 mRNA (PMID 28843594)
- [Caffeine co-treated with the compound co-treated with aegeline co-treated with higenamine co-treated with Yohimbine co-treated with Hydrolyzable Tannins] results in increased expression of CD36 mRNA (PMID 28843594)
- [Caffeine co-treated with the compound co-treated with aegeline co-treated with higenamine co-treated with Yohimbine co-treated with Hydrolyzable Tannins] results in increased expression of CDC14B mRNA (PMID 28843594)
- [Caffeine co-treated with the compound co-treated with aegeline co-treated with higenamine co-treated with Yohimbine co-treated with Hydrolyzable Tannins] results in increased expression of CEMIP2 mRNA (PMID 28843594)
- [Caffeine co-treated with the compound co-treated with aegeline co-treated with higenamine co-treated with Yohimbine co-treated with Hydrolyzable Tannins] results in decreased expression of CXCL12 mRNA (PMID 28843594)
- [Caffeine co-treated with the compound co-treated with aegeline co-treated with higenamine co-treated with Yohimbine co-treated with Hydrolyzable Tannins] results in increased expression of CYP1A2 mRNA (PMID 28843594)
- [Caffeine co-treated with the compound co-treated with aegeline co-treated with higenamine co-treated with Yohimbine co-treated with Hydrolyzable Tannins] results in decreased expression of FASN mRNA (PMID 28843594)
- [Caffeine co-treated with the compound co-treated with aegeline co-treated with higenamine co-treated with Yohimbine co-treated with Hydrolyzable Tannins] results in increased expression of GCLC mRNA (PMID 28843594)
- [Caffeine co-treated with the compound co-treated with aegeline co-treated with higenamine co-treated with Yohimbine co-treated with Hydrolyzable Tannins] results in increased expression of GSR mRNA (PMID 28843594)
- [Caffeine co-treated with the compound co-treated with aegeline co-treated with higenamine co-treated with Yohimbine co-treated with Hydrolyzable Tannins] results in increased expression of LPL mRNA (PMID 28843594)
- [Caffeine co-treated with the compound co-treated with aegeline co-treated with higenamine co-treated with Yohimbine co-treated with Hydrolyzable Tannins] affects the expression of LSS mRNA (PMID 28843594)
- [Caffeine co-treated with the compound co-treated with aegeline co-treated with higenamine co-treated with Yohimbine co-treated with Hydrolyzable Tannins] results in decreased expression of MIR101A mRNA (PMID 28843594)
- [Caffeine co-treated with the compound co-treated with aegeline co-treated with higenamine co-treated with Yohimbine co-treated with Hydrolyzable Tannins] affects the expression of MIR122 mRNA (PMID 28843594)
- [Caffeine co-treated with the compound co-treated with aegeline co-treated with higenamine co-treated with Yohimbine co-treated with Hydrolyzable Tannins] results in decreased expression of MIR192 mRNA (PMID 28843594)
- [Caffeine co-treated with the compound co-treated with aegeline co-treated with higenamine co-treated with Yohimbine co-treated with Hydrolyzable Tannins] results in increased expression of MLXIPL mRNA (PMID 28843594)
- [Caffeine co-treated with the compound co-treated with aegeline co-treated with higenamine co-treated with Yohimbine co-treated with Hydrolyzable Tannins] results in increased expression of NQO1 mRNA (PMID 28843594)
- [Caffeine co-treated with the compound co-treated with aegeline co-treated with higenamine co-treated with Yohimbine co-treated with Hydrolyzable Tannins] results in increased expression of PLA2G12A mRNA (PMID 28843594)
- [Caffeine co-treated with the compound co-treated with aegeline co-treated with higenamine co-treated with Yohimbine co-treated with Hydrolyzable Tannins] results in decreased expression of SCD1 mRNA (PMID 28843594)
- [Caffeine co-treated with the compound co-treated with aegeline co-treated with higenamine co-treated with Yohimbine co-treated with Hydrolyzable Tannins] results in decreased expression of THRSP mRNA (PMID 28843594)
- [Caffeine co-treated with the compound co-treated with aegeline co-treated with higenamine co-treated with Yohimbine co-treated with Hydrolyzable Tannins] results in increased expression of TXNRD1 mRNA (PMID 28843594)

Effects on cell and tissue processes:
- [Caffeine co-treated with the compound co-treated with aegeline co-treated with higenamine co-treated with Yohimbine co-treated with Hydrolyzable Tannins] results in decreased positive regulation of multicellular organism growth (PMID 28843594)
- [Caffeine co-treated with the compound co-treated with aegeline co-treated with higenamine co-treated with Yohimbine co-treated with Hydrolyzable Tannins] affects regulation of organ growth, in Liver (PMID 28843594)
- [Caffeine co-treated with the compound co-treated with aegeline co-treated with higenamine co-treated with Yohimbine co-treated with Hydrolyzable Tannins] affects regulation of organ growth, in Kidney (PMID 28843594)

Compound: coclaurine (MeSH C004690)
